Organism: Homo sapiens
Source: DisGeNet, disease

Members (2):
- AMT, GLDC

Category: Hyperglycinemia, Transient Neonatal